EC 3.4.21.69: Protein C (activated) (BRENDA) (part 7 of 8)
Reaction: degradation of blood coagulation factors Va and VIIIa
Names used in Homo sapiens: anticoagulant protein C/protein S system [Cvirn 2002]; Activated protein C [O'Brien 2007, Qureshi 2008, Brueckmann 2006, Baillie 2007, Beaulieu 2007, Hughes 2006, Jackson 2008, Baltch 2007, Feistritzer 2006, Preston 2006, Norstrom 2006, Varfaj 2007, Yang 2007, Yegneswaran 2007, Mosnier 2007, Bae 2007, Tran 2008, Stephenson 2006, De Nanteuil 2006, Griffin 2007, Cheng 2006, Gennari 2006, Cimenti 2007, Malm 2007, Bezuhly 2009]; Activated protein C [Elphick 2009, Takeyama 2008, Toltl 2008, Bakoush 2008, Koelbel 2008, Guitton 2011, Barhoover 2011, Schuepbach 2011, Bae 2011, Gramling 2010, Seol 2011, Du 2011, Sen 2010, Nicolaes 2010, Xue 2011, Lichtnekert 2011, Toltl 2011, Keller 2011, Kim 2010, Wildhagen 2011, Deangelis 2011, Hemmer 2011, Kowalska 2014, Bach 2014, Burnier 2013]; Activated protein C [Li 2014, Lee 2013, Xue 2012, D'Ursi 2015, Satou 2015, Luo 2012, Julovi 2013, Babu 2012, Puig 2013, Quinn 2015, Gleeson 2015, Griffin 2018, Minhas 2017, Wang 2016]; APC [O'Brien 2007, Qureshi 2008, Baillie 2007, Beaulieu 2007, Hughes 2006, Jackson 2008, Feistritzer 2006, Preston 2006, Norstrom 2006, Varfaj 2007, Yang 2007, Yegneswaran 2007, Mosnier 2007, Bae 2007, Tran 2008, Stephenson 2006, De Nanteuil 2006, Griffin 2007, Cheng 2006, Gennari 2006, Bakoush 2008, Guitton 2011, Barhoover 2011, Schuepbach 2011, Bae 2011]; APC [Gramling 2010, Seol 2011, Du 2011, Sen 2010, Nicolaes 2010, Xue 2011, Lichtnekert 2011, Toltl 2011, Keller 2011, Kim 2010, Wildhagen 2011, Kowalska 2014, Bach 2014, Burnier 2013, Li 2014, Lee 2013, Xue 2012, D'Ursi 2015, Satou 2015, Luo 2012, Julovi 2013, Babu 2012, Puig 2013, Quinn 2015, Gleeson 2015]; APC [Griffin 2018, Minhas 2017, Wang 2016]; rhAPC [Brueckmann 2006, Sakar 2007, Baltch 2007, Cimenti 2007]; hAPC [Malm 2007]; anticoagulant activated protein C [Slofstra 2006]; anticoagulant serine protease-activated protein C [Satou 2015]; ghrelin endopeptidase [Satou 2015]; anticoagulant-activated protein C [Quinn 2015]; PROC [Griffin 2018]
Organism in Homo sapiens: recombinant protein [Gale 2004]

Protein in Bos taurus: studied in [Esmon 1989, Kisiel 1981, Stenflo 1976, Esmon 1976, Hill 1987, Fernlund 1982, Stenflo 1982, Steiner 1985, Kisiel 1977, Chi 1989, Walker 1990, Suzuki 1990, Satou 2015]; bovine [Mann 1997, Yegneswaran 2003]; PROC (P00745) [Quinn 2015]
Natural substrates and products in Bos taurus: role of protein C in the regulation of blood coagulation [Esmon 1989]; activated protein C complexes with protein S on the surface of either platelets or the endothelium, these complexes catalyze the proteolytic inactivation of factors Va and VIIIa [Esmon 1989]; the enzyme is one of the gamma-carboxyglutamic acid-containing coagulation factors. It is formed by protein C, the proenzyme that circulates in plasma, by the action of a complex of thrombin with thrombomodulin or by serine endopeptidases present in several snake venoms [Esmon 1989, Esmon 1976, Kisiel 1977]; does not seem to be necessary for blood coagulation [Esmon 1976]; potential role of the enzyme in blood coagulation and hemostasis [Kisiel 1977]; Factor Va + H2O -> ? [Mann 1997, Yegneswaran 2003, Quinn 2015]; ghrelin + H2O -> ? (ghrelin is converted into smaller fragments in blood plasma in circulation under thrombotic and inflammatory conditions) [Satou 2015]; Factor VIIIa + H2O -> ? [Quinn 2015]
Substrates and products in Bos taurus: Factor Va + H2O -> ? [Esmon 1989, Kisiel 1981]; Factor VIIIa + H2O -> ? [Esmon 1989, Kisiel 1981]; Nalpha-benzoyl-L-Arg 4-nitroanilide + H2O -> Nalpha-benzoyl-L-Arg + 4-nitroaniline (amidase activity) [Steiner 1985]; Factor Va + H2O -> ? (time- and temperature-dependent inactivation of factor V) [Kisiel 1977]; no effect on the coagulation activity of factor XII, factor XI, factor X, factor IX, factor VII or prothrombin [Kisiel 1977]; identification of the binding site for activated protein C on the light chains of factors V and VIII [Walker 1990]; Factor Va + H2O -> ? (APC cleavage at Arg 505 and Arg 662) [Mann 1997]; Boc-Leu-Ser-Thr-Arg-4-nitroanilide + H2O -> Boc-Leu-Ser-Thr-Arg + 4-nitroaniline (amidolytic activity) [Satou 2015]; bovine enzyme preferentially hydrolyzes the major form of octanoylated ghrelin(28), i.e. about twice as much hydrolysis as is observed for a longer acyl chain of decanoylated ghrelin(28). But both acyl and desacyl ghrelin are hydrolyzed at the peptidebond between Arg15 and Lys16, generating an N-terminal peptide consisting of the first 15 residues [Satou 2015]; octanoyl-ghrelin + H2O -> ? [Satou 2015]; octanoyl-truncated ghrelin + H2O -> ? (preferred substrate, synthetic human substrate, octanoyl-truncated ghrelin(1-15) activates GHSR1a-dependent signaling similar to the full-length peptide) [Satou 2015]
Cofactors in Bos taurus: vitamin K (enzyme is dependent on) [Esmon 1989, Kisiel 1981, Fernlund 1982]; vitamin K (biosynthesis of the enzyme depends on) [Stenflo 1976]; protein S [Quinn 2015]
Metals and ions in Bos taurus: Ca2+ (contains gamma-carboxyglutamic acid residues required for Ca2+-dependent membrane binding) [Esmon 1989]; Ca2+ (the light chain binds Ca2+) [Stenflo 1976]; Ca2+ (binds to phospholipid both in presence and absence of Ca2+) [Esmon 1976]; Mn2+ (is a suitable spectroscopic probe for the Ca2+ binding site of the enzyme) [Hill 1987]; the divalent cation site is separate from the monovalent cation site and the active site of the enzyme [Hill 1987]; Cs+ (activates, Km: 11 mM) [Steiner 1985]; the enzyme displays a strict requirement for monovalent cations in its expression of amidolytic activity towards Nalpha-benzoyl-L-arginine 4-nitroanilide [Steiner 1985]; Na+ (activates, Km: 87 mM) [Steiner 1985]
Activators (+) in Bos taurus: ProTac (a protein C-activating agent) [Satou 2015]
Inhibitors (-) in Bos taurus: Benzamidine hydrochloride [Kisiel 1981]; diisopropyl fluorophosphate [Kisiel 1981]; phenylmethylsulfonyl fluoride [Kisiel 1981]; Leupeptin-like inhibitor [Chi 1989]; Protein C inhibitor (bovine plasma protein C inhibitor is structural and functional homologous to human plasma protein C inhibitor) [Suzuki 1990]; ProTac (a protein C activator isolated from snake venom) [Satou 2015]; alpha1-antitrypsin (APC anti-coagulant activity is eventually inhibited by the action of the serpins alpha1-antitrypsin and protein C inhibitor, which irreversibly bind and inactivate APC prior to clearance) [Quinn 2015]; Protein C inhibitor (APC anti-coagulant activity is eventually inhibited by the action of the serpins alpha1-antitrypsin and protein C inhibitor, which irreversibly bind and inactivate APC prior to clearance) [Quinn 2015]
KM in Bos taurus: 0.43 mM for Nalpha-benzoyl-L-arginine 4-nitroanilide (with Cs+ as activating cation) [Steiner 1985]; 0.9 mM for Nalpha-benzoyl-L-arginine 4-nitroanilide (with Na+ as activating cation) [Steiner 1985]
kcat in Bos taurus: 0.32 s-1 for Nalpha-benzoyl-L-arginine 4-nitroanilide (with Na+ or Cs+ as activating cation) [Steiner 1985]
Specific activity in Bos taurus: 57.3 µmol/min/mg (purified native enzyme, amidolytic activity, pH 8.0, 37°C) [Satou 2015]
Function in Bos taurus: physiological function (the enzyme is a major regulator of blood coagulation by inactivating factors Va and VIIIa. O-ghrelin(15) has no effect) [Satou 2015]; physiological function (the anticoagulant-activated protein C (APC) acts not solely as a crucial regulator of thrombus formation following vascular injury, but also as a potent signalling enzyme with important functions in the control of both acute and chronic inflammatory disease) [Quinn 2015]
Source tissue in Bos taurus: plasma [Esmon 1989, Kisiel 1981, Stenflo 1976, Hill 1987, Fernlund 1982, Stenflo 1982, Steiner 1985, Kisiel 1977]; blood plasma [Satou 2015]; commercial preparation (from plasma) [Satou 2015]
Post-translational modification in Bos taurus: glycoprotein (bovine protein C contains 14% carbohydrate, approximately 15 residues of hexose, 12 residues of hexosamine and 9 residues of sialic acid distributed in 3 carbohydrate chains, human protein C contains 23% carbohydrate, approximately 14 residues of galactose, 21 residues of mannose, 23 residues of glucosamine and 12 residues of sialic acid) [Kisiel 1981]; glycoprotein (carbohydrate content: 14.9%) [Stenflo 1976]; glycoprotein [Quinn 2015]
Subunits in Bos taurus: dimer (1 * 41000 + 1 * 21000, bovine protein C, SDS-PAGE of reduced protein, heavy and light chain are connected by a disulfide bond, cleavage of Arg12-Leu13 in the heavy chain releases a small activation peptide, MW 1400 and protein Ca) [Kisiel 1981]; dimer (1 * 21000 + 1 * 35000, SDS-PAGE of reduced enzyme) [Stenflo 1976]
Molecular weight in Bos taurus: 21000 Da (1 * 41000 + 1 * 21000, bovine protein C, SDS-PAGE of reduced protein, heavy and light chain are connected by a disulfide bond, cleavage of Arg12-Leu13 in the heavy chain releases a small activation peptide, MW 1400 and protein Ca) [Kisiel 1981]; 41000 Da (1 * 41000 + 1 * 21000, bovine protein C, SDS-PAGE of reduced protein, heavy and light chain are connected by a disulfide bond, cleavage of Arg12-Leu13 in the heavy chain releases a small activation peptide, MW 1400 and protein Ca) [Kisiel 1981]; 54300 Da (bovine, protein C, amino acid and carbohydrate composition data, conversion to protein Ca by hydrolysis of a specific peptide bond in the amino-terminal region of the heavy chain between Arg14 and Ile15, giving rise to protein Ca, MW 52650 and an activation peptide, MW 1650) [Kisiel 1981]; 21000 Da (1 * 21000 + 1 * 35000, SDS-PAGE of reduced enzyme) [Stenflo 1976]; 35000 Da (1 * 21000 + 1 * 35000, SDS-PAGE of reduced enzyme) [Stenflo 1976]; 55000 Da (bovine, gel filtration) [Stenflo 1976]; amino acid sequence: of the light chain of bovine protein C [Fernlund 1982]; of the heavy chain of bovine protein C, on activation, an NH2-terminal tetradecapeptide is removed [Stenflo 1982]
pH optimum in Bos taurus: 8 (assay at) [Satou 2015]
Temperature optimum in Bos taurus: 37 °C (assay at) [Satou 2015]
Purification in Bos taurus: native enzyme from bovine plasma by gel filtration, mannose affinity and Blue Sepharose chromatography [Satou 2015]
Application in Bos taurus: medicine (protective effect of recombinant APC administration in animals subject to Escherichia coli-induced sepsis. Possible effects of APC administration may include attenuation of the proinflammatory cytokine storm, re-balancing dysregulated haemostasis or degradation of cytotoxic extracellular histones that circulate during sepsis. Successful pre-clinical animal studies indicate that the neuroprotective effects of recombinant APC do not require anti-coagulant activity for therapeutic benefit to be achieved) [Quinn 2015]
Names used in Bos taurus: Activated protein C [Satou 2015, Quinn 2015]; anticoagulant serine protease-activated protein C [Satou 2015]; APC [Satou 2015, Quinn 2015]; ghrelin endopeptidase [Satou 2015]; anticoagulant-activated protein C [Quinn 2015]

Protein in Mus musculus: studied in [Griffin 2007, Satou 2015]; Proc (P33587) [Quinn 2015, Liang 2015, Gleeson 2015, Griffin 2018]
Natural substrates and products in Mus musculus: the enzyme has anticoagulant, antiapoptotic, and cytoprotective activities, murine injury models, mechanisms, overview [Griffin 2007]; ghrelin + H2O -> ? (ghrelin is converted into smaller fragments in blood plasma in circulation under thrombotic and inflammatory conditions) [Satou 2015]; Factor Va + H2O -> ? [Quinn 2015]; Factor VIIIa + H2O -> ? [Quinn 2015]; pro-factor V + H2O -> factor V + ? (cleavage at R506) [Liang 2015]; protease-activated receptor 1 + H2O -> ? (PAR1) [Gleeson 2015, Griffin 2018]
Substrates and products in Mus musculus: Boc-Leu-Ser-Thr-Arg-4-nitroanilide + H2O -> Boc-Leu-Ser-Thr-Arg + 4-nitroaniline [Satou 2015]; both acyl and desacyl ghrelin are hydrolyzed at the peptide bond between Arg15 and Lys16, generating an N-terminal peptide consisting of the first 15 residues [Satou 2015]; octanoyl-ghrelin + H2O -> octanoyl ghrelin(1-15) + ? (preferred substrate) [Satou 2015]; octanoyl-truncated ghrelin + H2O -> ghrelin(1-15) + ? (octanoyl-truncated ghrelin(1-15) activates GHSR1a-dependent signaling similar to the full-length peptide) [Satou 2015]; pro-factor VIIa + H2O -> factor VIIa + ? (recombinant substrate) [Liang 2015]; protease-activated receptor 1 + H2O -> ? (PAR1, generation of unique tethered ligands by APC by cleavage at Arg46 on PAR1) [Gleeson 2015]
Cofactors in Mus musculus: protein S [Quinn 2015, Liang 2015]
Activators (+) in Mus musculus: ProTac (a protein C-activating agent isolated from snake venom, administration to mice enhances the production of octanoyl ghrelin(1-15) in circulation) [Satou 2015]; the physiologic mechanism for protein C activation involves proteolysis at Arg169 in EPCR-bound protein C by thrombomodulin-bound thrombin [Griffin 2018]
Inhibitors (-) in Mus musculus: alpha1-antitrypsin (APC anti-coagulant activity is eventually inhibited by the action of the serpins alpha1-antitrypsin and protein C inhibitor, which irreversibly bind and inactivate APC prior to clearance) [Quinn 2015]; Protein C inhibitor (APC anti-coagulant activity is eventually inhibited by the action of the serpins alpha1-antitrypsin and protein C inhibitor, which irreversibly bind and inactivate APC prior to clearance) [Quinn 2015]; coagulation factor V (fV, mediates inhibition of inflammatory tissue factor signaling by enzyme aPC) [Liang 2015]
Function in Mus musculus: enzyme peptide mass fingerprinting analysis [Satou 2015]; physiological function (the enzyme is a major regulator of blood coagulation by inactivating factors Va and VIIIa. O-ghrelin(15) has no effect) [Satou 2015]; malfunction (Mac-1 inhibition prevents APC attenuation of pro-inflammatory cytokine release from lipopolysaccharide (LPS)-stimulated murine macrophages. Furthermore, APC administration does not significantly reduce mortality in Mac-1 deficient endotoxemic mice, suggestive of an important role for Mac-1-dependent PAR1 activation on myeloid cells for the ability of APC to limit mortality in murine endotoxemia) [Quinn 2015]; physiological function (the anticoagulant-activated protein C (APC) acts not solely as a crucial regulator of thrombus formation following vascular injury, but also as a potent signalling enzyme with important functions in the control of both acute and chronic inflammatory disease. Distinct from its crucial role in regulating blood coagulation, APC initiates cell signalling via engagement with multiple cell surface receptors. Although APC triggers an array of signalling pathways via distinct receptor interactions on different cell types, APC signalling is invariably cytoprotective, conferring protection against exposure to pro-inflammatory and/or pro-apoptotic agents. Prototypical APC signalling on endothelial cells involves initial binding to EPCR that in turn facilitates proteolysis and activation of protease-activated receptor 1 (PAR1). APC binding to EPCR is a pre-requisite for PAR3 activation by APC, which mediates similar protective signalling outputs as PAR1 activation. The role of EPCR as an APC co-receptor for PAR1 signalling can also be assumed by the integrin alphaMbeta2 (macrophage-1 antigen, Mac-1)) [Quinn 2015]; malfunction (coagulation factor V mediates inhibition of tissue factor signaling by activated protein C in mice. aPC resistance of factor (f)V due to the R506Q Leiden mutation protects against detrimental anticoagulant effects of aPC therapy but also abrogates the anti-inflammatory and mortality reducing effects of the signaling-selective 5A-aPC variant that has minimal anticoagulant function. aPC resistance of fV Leiden suppresses in vitro regulation of inflammatory gene expression by aPC, overview) [Liang 2015]; metabolism (activated protein C is the key effector molecule of the natural protein C pathway. Biological function and mechanism of the protein C pathway in which protein S and the aPC-cleaved form of factor V are cofactors for anti-inflammatory cell signaling by aPC in the context of endotoxemia and infection, overview) [Liang 2015]

References:
[Esmon 1989] Esmon, C.T. The roles of protein C and thrombomodulin in the regulation of blood coagulation (1989), J. Biol. Chem., 264, 4743-4746.
[Kisiel 1981] Kisiel, W.; Davie, E.W. Protein C (1981), Methods Enzymol., 80, 320-332.
[Stenflo 1976] Stenflo, J. A new vitamin K-dependent protein. Purification from bovine plasma and preliminary characterization (1976), J. Biol. Chem., 251, 355-363.
[Esmon 1976] Esmon, C.T.; Stenflo, J.; Suttie, J.W.; Jackson, C.M. A new vitamin K-dependent protein. A phospholipid-binding zymogen of a serine esterase (1976), J. Biol. Chem., 251, 3052-3056.
[Hill 1987] Hill, K.A.W.; Castellino, F.J. The binding of Mn2+ to bovine plasma protein C, des(1-41)-light chain protein C, and activated des(1-41)-light chain activated protein C (1987), Arch. Biochem. Biophys., 254, 196-202.
[Fernlund 1982] Fernlund, P.; Stenflo, J. Amino acid sequence of the light chain of bovine protein C (1982), J. Biol. Chem., 257, 12170-12179.
[Stenflo 1982] Stenflo, J.; Fernlund, P. Amino acid sequence of the heavy chain of bovine protein C (1982), J. Biol. Chem., 257, 12180-12190.
[Steiner 1985] Steiner, S.A.; Castellino.F.J. Kinetic mechanism for stimulation by monovalent cations of the amidase activity of the plasma protease bovine activated protein C (1985), Biochemistry, 24, 609-617.
[Kisiel 1977] Kisiel, W.; Canfield, W.M.; Ericsson, L.H.; Davie, E.W. Anticoagulant properties of bovine plasma protein C following activation by thrombin (1977), Biochemistry, 16, 5824-5831.
[Chi 1989] Chi, C.W.; Liu, H.Z.; Liu, C.Y.; Chibber, B.A.K.; Castellino, F.J. The inhibition of the enzymic activity of blood coagulation and fibrinolytic serine proteases by a new leupeptin-like inhibitor, and its structural analogs, isolated from Streptomyces griseus (1989), J. Antibiot., 17, 1506-1512.
[Walker 1990] Walker, F.J.; Scandella, D.; Fay, P.J. Identification of the binding site for activated protein C on the light chain of factors V and VIII (1990), J. Biol. Chem., 265, 1484-1489.
[Suzuki 1990] Suzuki, K.; Kusumoto, H.; Nishioka, J.; Komiyama, Y. Bovine plasma protein C inhibitor with structural and functional homologous properties to human plasma protein C inhibitor (1990), J. Biochem., 107, 381-388.
[Mann 1997] Mann, K.G.; Hockin, M.F.; Begin, K.J.; Kalafatis, M. Activated protein C cleavage of factor Va leads to dissociation of the A2 domain (1997), J. Biol. Chem., 272, 20678-20683.
[Yegneswaran 2003] Yegneswaran, S.; Deguchi, H.; Griffin, J.H. Glucosylceramide, a neutral glycosphingolipid anticoagulant cofactor, enhances the interaction of human- and bovine-activated protein C with negatively charged phospholipid vesicles (2003), J. Biol. Chem., 278, 14614-14621.
[Cvirn 2002] Cvirn, G.; Gallistl, S.; Koestenberger, M.; Kutschera, J.; Leschnik, B.; Muntean, W. Alpha 2-macroglobulin enhances prothrombin activation and thrombin potential by inhibiting the anticoagulant protein C/protein S system in cord and adult plasma (2002), Thromb. Res., 105, 433-439.
[Gale 2004] Gale, A.J.; Griffin, J.H. Characterization of a thrombomodulin binding site on protein C and its comparison to an activated protein C binding site for factor Va (2004), Proteins, 54, 433-441.
[O'Brien 2007] O'Brien, L.A.; Richardson, M.A.; Mehrbod, S.F.; Berg, D.T.; Gerlitz, B.; Gupta, A.; Grinnell, B.W. Activated protein C decreases tumor necrosis factor-related apoptosis-inducing ligand by an EPCR-independent mechanism involving Egr-1/Erk-1/2 activation (2007), Arterioscler. Thromb. Vasc. Biol., 27, 2634-2641.
[Qureshi 2008] Qureshi, S.H.; Manithody, C.; Bae, J.S.; Yang, L.; Rezaie, A.R. Autolysis loop restricts the specificity of activated protein C: analysis by FRET and functional assays (2008), Biophys. Chem., 134, 239-245.
[Brueckmann 2006] Brueckmann, M.; Nahrup, A.S.; Lang, S.; Bertsch, T.; Fukudome, K.; Liebe, V.; Kaden, J.J.; Hoffmann, U.; Borggrefe, M.; Huhle, G. Recombinant human activated protein C upregulates the release of soluble fractalkine from human endothelial cells (2006), Br. J. Haematol., 133, 550-557.
[Baillie 2007] Baillie, J.K. Activated protein C: controversy and hope in the treatment of sepsis (2007), Curr. Opin. Investig. Drugs, 8, 933-938.
[Sakar 2007] Sakar, A.; Vatansever, S.; Sepit, L.; Ozbilgin, K.; Yorgancioglu, A. Effect of recombinant human activated protein C on apoptosis-related proteins (2007), Eur. J. Histochem., 51, 103-109.
[Beaulieu 2007] Beaulieu, L.M.; Church, F.C. Activated protein C promotes breast cancer cell migration through interactions with EPCR and PAR-1 (2007), Exp. Cell Res., 313, 677-687.
[Hughes 2006] Hughes, M. Recombinant human activated protein C (2006), Int. J. Antimicrob. Agents, 28, 90-94.
[Jackson 2008] Jackson, C.J.; Xue, M. Activated protein C - an anticoagulant that does more than stop clots (2008), Int. J. Biochem. Cell Biol., 40, 2692-2697.
[Baltch 2007] Baltch, A.L.; Bopp, L.H.; Ritz, W.J.; Michelsen, P.B.; Yan, S.B.; Um, S.; Smith, R.P. Effect of recombinant human activated protein C on the bactericidal activity of human monocytes and modulation of pro-inflammatory cytokines in the presence of antimicrobial agents (2007), J. Antimicrob. Chemother., 59, 1177-1181.
[Feistritzer 2006] Feistritzer, C.; Schuepbach, R.A.; Mosnier, L.O.; Bush, L.A.; Di Cera, E.; Griffin, J.H.; Riewald, M. Protective signaling by activated protein C is mechanistically linked to protein C activation on endothelial cells (2006), J. Biol. Chem., 281, 20077-20084.
[Preston 2006] Preston, R.J.; Ajzner, E.; Razzari, C.; Karageorgi, S.; Dua, S.; Dahlbaeck, B.; Lane, D.A. Multifunctional specificity of the protein C/activated protein C Gla domain (2006), J. Biol. Chem., 281, 28850-28857.
[Norstrom 2006] Norstrom, E.A.; Tran, S.; Steen, M.; Dahlbaeck, B. Effects of factor Xa and protein S on the individual activated protein C-mediated cleavages of coagulation factor Va (2006), J. Biol. Chem., 281, 31486-31494.
[Varfaj 2007] Varfaj, F.; Wakabayashi, H.; Fay, P.J. Residues surrounding Arg336 and Arg562 contribute to the disparate rates of proteolysis of factor VIIIa catalyzed by activated protein C (2007), J. Biol. Chem., 282, 20264-20272.
[Yang 2007] Yang, L.; Bae, J.S.; Manithody, C.; Rezaie, A.R. Identification of a specific exosite on activated protein C for interaction with protease-activated receptor 1 (2007), J. Biol. Chem., 282, 25493-25500.
[Yegneswaran 2007] Yegneswaran, S.; Kojima, Y.; Nguyen, P.M.; Gale, A.J.; Heeb, M.J.; Griffin, J.H. Factor Va residues 311-325 represent an activated protein C binding region (2007), J. Biol. Chem., 282, 28353-28361.
[Mosnier 2007] Mosnier, L.O.; Yang, X.V.; Griffin, J.H. Activated protein C mutant with minimal anticoagulant activity, normal cytoprotective activity, and preservation of thrombin activable fibrinolysis inhibitor-dependent cytoprotective functions (2007), J. Biol. Chem., 282, 33022-33033.
[Bae 2007] Bae, J.S.; Yang, L.; Manithody, C.; Rezaie, A.R. Engineering a disulfide bond to stabilize the calcium-binding loop of activated protein C eliminates its anticoagulant but not its protective signaling properties (2007), J. Biol. Chem., 282, 9251-9259.
[Tran 2008] Tran, S.; Norstrom, E.; Dahlbaeck, B. Effects of prothrombin on the individual activated protein C-mediated cleavages of coagulation factor Va (2008), J. Biol. Chem., 283, 6648-6655.
[Stephenson 2006] Stephenson, D.A.; Toltl, L.J.; Beaudin, S.; Liaw, P.C. Modulation of monocyte function by activated protein C, a natural anticoagulant (2006), J. Immunol., 177, 2115-2122.
[De Nanteuil 2006] De Nanteuil, G.; Gloanec, P.; Beguin, S.; Giesen, P.L.; Hemker, H.C.; Mennecier, P.; Rupin, A.; Verbeuren, T.J. Low molecular weight activated protein C inhibitors as a potential treatment for hemophilic disorders (2006), J. Med. Chem., 49, 5047-5050.
[Griffin 2007] Griffin, J.H.; Fernandez, J.A.; Gale, A.J.; Mosnier, L.O. Activated protein C (2007), J. Thromb. Haemost., 5 Suppl 1, 73-80.
[Cheng 2006] Cheng, T.; Petraglia, A.L.; Li, Z.; Thiyagarajan, M.; Zhong, Z.; Wu, Z.; Liu, D.; Maggirwar, S.B.; Deane, R.; Fernandez, J.A.; LaRue, B.; Griffin, J.H.; Chopp, M.; Zlokovic, B.V. Activated protein C inhibits tissue plasminogen activator-induced brain hemorrhage (2006), Nat. Med., 12, 1278-1285.
[Gennari 2006] Gennari, L.C.; Blanco, A.N.; Dominguez, M.P.; Grosso, S.H.; Lazzari, M.A. Endogenous or exogenous coagulation factor level and the response to activated protein C (2006), Thromb. Res., 118, 269-273.
[Cimenti 2007] Cimenti, C.; Koestenberger, M.; Leschnik, B.; Haidl, H.; Muntean, W. The respective and combined anticoagulant effects of recombinant human activated protein C, melagatran and heparins using CAT (2007), Thromb. Res., 119, 361-367.
[Malm 2007] Malm, K.; Arnljots, B.; Persson, I.M.; Dahlbaeck, B. Antithrombotic and anticoagulant effects of wild type and Gla-domain mutated human activated protein C in rats (2007), Thromb. Res., 120, 531-539.
[Slofstra 2006] Slofstra, S.H.; ten Cate, H.; Spek, C.A. Signal transduction induced by activated protein C: no role in protection against sepsis? (2006), Trends Mol. Med., 12, 374-381.
[Bezuhly 2009] Bezuhly, M.; Cullen, R.; Esmon, C.T.; Morris, S.F.; West, K.A.; Johnston, B.; Liwski, R.S. Role of activated protein C and its receptor in inhibition of tumor metastasis (2009), Blood, 113, 3371-3374.
[Elphick 2009] Elphick, G.F.; Sarangi, P.P.; Hyun, Y.M.; Hollenbaugh, J.A.; Ayala, A.; Biffl, W.L.; Chung, H.L.; Rezaie, A.R.; McGrath, J.L.; Topham, D.J.; Reichner, J.S.; Kim, M. Recombinant human activated protein C inhibits integrin-mediated neutrophil migration (2009), Blood, 113, 4078-4085.
[Takeyama 2008] Takeyama, M.; Nogami, K.; Saenko, E.L.; Soeda, T.; Nishiya, K.; Ogiwara, K.; Yoshioka, A.; Shima, M. Protein S down-regulates factor Xase activity independent of activated protein C: specific binding of factor VIII(a) to protein S inhibits interactions with factor IXa (2008), Br. J. Haematol., 143, 409-420.
[Toltl 2008] Toltl, L.J.; Beaudin, S.; Liaw, P.C.; Liaw, P.C. Activated protein C up-regulates IL-10 and inhibits tissue factor in blood monocytes (2008), J. Immunol., 181, 2165-2173.
[Bakoush 2008] Bakoush, O.; Ohlin, A.K.; Strandberg, K.; Kurkus, J. Low plasma activated protein C-protein C inhibitor complex concentration is associated with vascular access failure in hemodialysis patients (2008), Nephron. Clin. Pract., 110, c151-c157.
[Koelbel 2008] Koelbel, T.; Strandberg, K.; Donath, T.; Mattiasson, I.; Stenflo, J.; Lindblad, B. Activated protein C-protein C inhibitor complex in patients with abdominal aortic aneurysms: is it associated with diameter and growth rate? (2008), Vasc. Endovascular. Surg., 42, 135-140.
[Guitton 2011] Guitton, C.; Cottereau, A.; Gerard, N.; Quillard, T.; Chauveau, A.; Devalliere, J.; Tonnerre, P.; Charreau, B. Protective cross talk between activated protein C and TNF signaling in vascular endothelial cells: implication of EPCR, noncanonical NF-kappaB, and ERK1/2 MAP kinases (2011), Am. J. Physiol. Cell Physiol., 300, C833-C842.
[Barhoover 2011] Barhoover, M.A.; Kalafatis, M. Cleavage at both Arg306 and Arg506 is required and sufficient for timely and efficient inactivation of factor Va by activated protein C (2011), Blood Coagul. Fibrinolysis, 22, 317-324.
[Schuepbach 2011] Schuepbach, R.A.; Velez, K.; Riewald, M. Activated protein C up-regulates procoagulant tissue factor activity on endothelial cells by shedding the TFPI Kunitz 1 domain (2011), Blood, 117, 6338-6346.
[Bae 2011] Bae, J.S.; Rezaie, A.R. Activated protein C inhibits high mobility group box 1 signaling in endothelial cells (2011), Blood, 118, 3952-3959.
[Gramling 2010] Gramling, M.; Beaulieu, L.; Church, F. Activated protein C enhances cell motility of endothelial cells and MDA-MB-231 breast cancer cells by intracellular signal transduction (2010), Exp. Cell Res., 316, 314-328.
[Seol 2011] Seol, J.W.; Lee, Y.J.; Jackson, C.J.; Sambrook, P.N.; Park, S.Y. Activated protein C inhibits bisphosphonate-induced endothelial cell death via the endothelial protein C receptor and nuclear factor-kappaB pathways (2011), Int. J. Mol. Med., 27, 835-840.
[Du 2011] Du, Z.J.; Yamamoto, T.; Ueda, T.; Suzuki, M.; Tano, Y.; Kamei, M. Activated protein C rescues the retina from ischemia-induced cell death (2011), Invest. Ophthalmol. Vis. Sci., 52, 987-993.
[Sen 2010] Sen, P.; Sahoo, S.; Pendurthi, U.R.; Rao, L.V. Zinc modulates the interaction of protein C and activated protein C with endothelial cell protein C receptor (2010), J. Biol. Chem., 285, 20410-20420.
[Nicolaes 2010] Nicolaes, G.A.; Bock, P.E.; Segers, K.; Wildhagen, K.C.; Dahlbaeck, B.; Rosing, J. Inhibition of thrombin formation by active site mutated (S360A) activated protein C (2010), J. Biol. Chem., 285, 22890-22900.
[Xue 2011] Xue, M.; Chow, S.O.; Dervish, S.; Chan, Y.K.; Julovi, S.M.; Jackson, C.J. Activated protein C enhances human keratinocyte barrier integrity via sequential activation of epidermal growth factor receptor and Tie2 (2011), J. Biol. Chem., 286, 6742-6750.
[Lichtnekert 2011] Lichtnekert, J.; Rupanagudi, K.V.; Kulkarni, O.P.; Darisipudi, M.N.; Allam, R.; Anders, H.J. Activated protein C attenuates systemic lupus erythematosus and lupus nephritis in MRL-Fas(lpr) mice (2011), J. Immunol., 187, 3413-3421.
[Toltl 2011] Toltl, L.J.; Austin, R.C.; Liaw, P.C. Activated protein C modulates inflammation, apoptosis and tissue factor procoagulant activity by regulating endoplasmic reticulum calcium depletion in blood monocytes (2011), J. Thromb. Haemost., 9, 582-592.
[Keller 2011] Keller, S.A.; Moore, C.C.; Clemens, M.G.; McKillop, I.H.; Huynh, T. Activated protein C restores hepatic microcirculation during sepsis by modulating vasoregulator expression (2011), Shock, 36, 361-369.
[Kim 2010] Kim, P.Y.; Nesheim, M.E. Down regulation of prothrombinase by activated protein C during prothrombin activation (2010), Thromb. Haemost., 104, 61-70.
[Wildhagen 2011] Wildhagen, K.C.; Lutgens, E.; Loubele, S.T.; Ten Cate, H.; Nicolaes, G.A. The structure-function relationship of activated protein C. Lessons from natural and engineered mutations (2011), Thromb. Haemost., 106, 1034-1045.
[Deangelis 2011] Deangelis, J.P.; Varfaj, F.; Wakabayashi, H.; Fay, P.J. The role of P4-P3 residues flanking Arg336 in facilitating activated protein C-catalyzed cleavage and inactivation of factor VIIIa (2011), Thromb. Res., 128, 470-476.
[Hemmer 2011] Hemmer, C.J.; Loebermann, M.; Unverricht, M.; Vogt, A.; Krause, R.; Reisinger, E.C. Activated protein C protects vascular endothelial cells from apoptosis in malaria and in sepsis (2011), Trop. Med. Int. Health, 16, 906-913.
[Kowalska 2014] Kowalska, M.A.; Zhao, G.; Zhai, L.; David, G.; Marcus, S.; Krishnaswamy, S.; Poncz, M. Modulation of protein C activation by histones, platelet factor 4, and heparinoids: new insights into activated protein C formation (2014), Arterioscler. Thromb. Vasc. Biol., 34, 120-126.
[Bach 2014] Bach, P.; Knerr, L.; Fjellstroem, O.; Hansson, K.; Mattsson, C.; Gustafsson, D. Design, synthesis, and SAR of a series of activated protein C (APC) inhibitors with selectivity against thrombin for the treatment of haemophilia (2014), Bioorg. Med. Chem. Lett., 24, 821-827.
[Burnier 2013] Burnier, L.; Mosnier, L.O. Novel mechanisms for activated protein C cytoprotective activities involving noncanonical activation of protease-activated receptor 3 (2013), Blood, 122, 807-816.
[Li 2014] Li, B.; Yu, D.; Xu, Z. Activated protein C inhibits amyloid beta production via promoting expression of ADAM-10 (2014), Brain Res., 1545, 35-44.
[Lee 2013] Lee, Y.J.; Jeong, J.K.; Seol, J.W.; Xue, M.; Jackson, C.; Park, S.Y. Activated protein C differentially regulates both viability and differentiation of osteoblasts mediated by bisphosphonates (2013), Exp. Mol. Med., 45, e9.
[Xue 2012] Xue, M.; Dervish, S.; Harrison, L.C.; Fulcher, G.; Jackson, C.J. Activated protein C inhibits pancreatic islet inflammation, stimulates T regulatory cells, and prevents diabetes in non-obese diabetic (NOD) mice (2012), J. Biol. Chem., 287, 16356-16364.
[D'Ursi 2015] D'Ursi, P.; Orro, A.; Morra, G.; Moscatelli, M.; Trombetti, G.; Milanesi, L.; Rovida, E. Molecular dynamics and docking simulation of a natural variant of Activated Protein C with impaired protease activity: implications for integrin-mediated antiseptic function (2015), J. Biomol. Struct. Dyn., 33, 85-92.
[Satou 2015] Satou, M.; Nishi, Y.; Hishinuma, A.; Hosoda, H.; Kangawa, K.; Sugimoto, H. Identification of activated protein C as a ghrelin endopeptidase in bovine plasma (2015), J. Endocrinol., 224, 61-73.
[Luo 2012] Luo, L.; Lv, T.; Wang, Q.; Zhang, T.; Gu, X.; Xu, F.; Song, Y. Activated protein C induces endoplasmic reticulum stress and attenuates lipopolysaccharide-induced apoptosis mediated by glycogen synthase kinase-3beta (2012), Mediators Inflamm., 2012, 485279.
[Julovi 2013] Julovi, S.M.; Shen, K.; Mckelvey, K.; Minhas, N.; March, L.; Jackson, C.J. Activated protein C inhibits proliferation and tumor necrosis factor alpha-stimulated activation of p38, c-Jun NH2-terminal kinase (JNK) and Akt in rheumatoid synovial fibroblasts (2013), Mol. Med., 19, 324-331.
[Babu 2012] Babu, B.I.; Genovese, T.; Mazzon, E.; Riccardi, L.; Paterniti, I.; Galuppo, M.; Crisafulli, C.; Siriwardena, A.K.; Cuzzocrea, S. Recombinant human activated protein C (Xigris) attenuates murine cerulein-induced acute pancreatitis via regulation of nuclear factor kappaB and apoptotic pathways (2012), Pancreas, 41, 619-628.
[Puig 2013] Puig, F.; Fuster, G.; Adda, M.; Blanch, L.; Farre, R.; Navajas, D.; Artigas, A. Barrier-protective effects of activated protein C in human alveolar epithelial cells (2013), PLoS ONE, 8, e56965.
[Quinn 2015] Quinn, L.M.; Drakeford, C.; O'Donnell, J.S.; Preston, R.J. Engineering activated protein C to maximize therapeutic efficacy (2015), Biochem. Soc. Trans., 43, 691-695 .
[Liang 2015] Liang, H.P.; Kerschen, E.J.; Basu, S.; Hernandez, I.; Zogg, M.; Jia, S.; Hessner, M.J.; Toso, R.; Rezaie, A.R.; Fernandez, J.A.; Camire, R.M.; Ruf, W.; Griffin, J.H.; Weiler, H. Coagulation factor V mediates inhibition of tissue factor signaling by activated protein C in mice (2015), Blood, 126, 2415-2423 .
[Gleeson 2015] Gleeson, E.M.; Dichiara, M.G.; Salicio, A.; Quinn, L.M.; Drakeford, C.; Russell, S.E.; Walsh, P.T.; Orbe, J.; Hermida, J.; Smith, O.P.; O'Donnell, J.S.; Montes, R.; Preston, R.J. Activated protein C beta-glycoform promotes enhanced noncanonical PAR1 proteolysis and superior resistance to ischemic injury (2015), Blood, 126, 915-919 .
[Griffin 2018] Griffin, J.H.; Zlokovic, B.V.; Mosnier, L.O. Activated protein C, protease activated receptor 1, and neuroprotection (2018), Blood, 132, 159-169 .
[Minhas 2017] Minhas, N.; Xue, M.; Jackson, C.J. Activated protein C binds directly to Tie2 possible beneficial effects on endothelial barrier function (2017), Cell. Mol. Life Sci., 74, 1895-1906 .
[Wang 2016] Wang, Y.; Zhao, Z.; Rege, S.V.; Wang, M.; Si, G.; Zhou, Y.; Wang, S.; Griffin, J.H.; Goldman, S.A.; Zlokovic, B.V. 3K3A-activated protein C stimulates postischemic neuronal repair by human neural stem cells in mice (2016), Nat. Med., 22, 1050-1055 .